cypemycin cysteine dehydrogenase (decarboxylating)
EC 1.3.99.36
Class: Oxidoreductases > Acting on the CH-CH group of donors > With unknown physiological acceptors
Systematic name: cypemycin(1-18)-L-Cys-L-Leu-L-Val-L-Cys:acceptor oxidoreductase (decarboxylating, cyclizing)
Also called: cypemycin decarboxylase; CypD

## Reaction
cypemycin(1-18)-L-Cys-L-Leu-L-Val-L-Cys + acceptor = C3.19,S21-cyclocypemycin(1-18)-L-Ala-L-Leu-N-thioethenyl-L-valinamide + CO2 + H2S + reduced acceptor

## Substrates
cypemycin(1-18)-L-Cys-L-Leu-L-Val-L-Cys; acceptor

## Products
C3.19,S21-cyclocypemycin(1-18)-L-Ala-L-Leu-N-thioethenyl-L-valinamide; CO2; H2S; reduced acceptor

## Comment
Cypemycin, isolated from the bacterium Streptomyces sp. OH-4156, is a peptide antibiotic, member of the linaridins, a class of posttranslationally modified ribosomally synthesized peptides. The enzyme decarboxylates and reduces the C-terminal L-cysteine residue, producing a reactive ethenethiol group that reacts with a dethiolated cysteine upstream to form an aminovinyl-methyl-cysteine loop that is important for the antibiotic activity of the mature peptide.

## Orthologs
cypemycin cysteine dehydrogenase (decarboxylating) (cypD, K21818)

## History
EC 1.3.99.36 created 2014

## References
Claesen J and Bibb M. Genome mining and genetic analysis of cypemycin biosynthesis reveal an unusual class of posttranslationally modified peptides. Proc Natl Acad Sci U S A 107:16297-302 (2010) PMID:20805503
